# BCL6 (BCL6 transcription repressor)

Organism: Homo sapiens
Source: OmniPath curated transcription factor targets

Targets, with the resources that list them (18):
- BCL2L1 (BCL2 like 1): CollecTRI, DoRothEA, TFactS, TRRUST; PMID 11777915
- BCL6 (BCL6 transcription repressor): CollecTRI, DoRothEA, ExTRI, NTNU.Curated, ReMap, TRRUST; PMID 10626250, 11579468, 12165517, 12407182, 12835729, 17125145, 19631565, 20368579 and 7 more
- CCND2 (cyclin D2): CollecTRI, DoRothEA, ExTRI, GEREDB, HOCOMOCO, JASPAR, NTNU.Curated, ReMap, TRRUST; PMID 15509806, 17392284, 18648506, 19337254, 22723377
- CD80 (CD80 molecule): CollecTRI, DoRothEA, ExTRI, SIGNOR, TRRUST; PMID 12860928
- CDKN1A (cyclin dependent kinase inhibitor 1A): CollecTRI, DoRothEA, ExTRI, GEREDB, TRRUST; PMID 11579468, 16142238
- CDKN2B (cyclin dependent kinase inhibitor 2B): CollecTRI, DoRothEA, ExTRI, TRRUST; PMID 22723377
- CHEK1 (checkpoint kinase 1): CollecTRI, DoRothEA, ExTRI, TRRUST; PMID 18346918
- FCER2 (Fc epsilon receptor II): CollecTRI, DoRothEA, SIGNOR, TRRUST; PMID 11342629
- HDAC7 (histone deacetylase 7): ARACNe-GTEx, CollecTRI, DoRothEA, JASPAR, ReMap, TRRUST; PMID 11929873
- IRF4 (interferon regulatory factor 4): CollecTRI, DoRothEA, HOCOMOCO, ReMap, TRRUST; PMID 10601358
- LITAF (lipopolysaccharide induced TNF factor): CollecTRI, DoRothEA, ExTRI, ReMap, SIGNOR, TRRUST; PMID 23795761
- MYC (MYC proto-oncogene, bHLH transcription factor): CollecTRI, DoRothEA, TRRUST; PMID 21394099
- NFKB1 (nuclear factor kappa B subunit 1): CollecTRI, DoRothEA, ExTRI, NTNU.Curated, TRRUST; PMID 15611242, 19487462
- PDCD2 (programmed cell death 2): CollecTRI, DoRothEA, ExTRI, TRRUST; PMID 11854457, 17468402, 19405121, 20605493
- STAT3 (signal transducer and activator of transcription 3): ARACNe-GTEx, CollecTRI, DoRothEA, ExTRI, NTNU.Curated, TRRUST; PMID 11120780, 17951530
- SUMO1 (small ubiquitin like modifier 1): CollecTRI, DoRothEA, SIGNOR, TRRUST; PMID 22723377
- TMEM37 (transmembrane protein 37): KEGG
- XBP1 (X-box binding protein 1): CollecTRI, DoRothEA, TRRUST; PMID 24821775
